1,2-dipalmitoyl-phosphatidyl-ethanolamine (cpd23597) in ModelSEED biochemistry

formula C37H74NO8P, charge 0, mass 691.0; SMILES CCCCCCCCCCCCCCCC(=O)OC[C@H](COP(=O)([O-])OCC[NH3+])OC(=O)CCCCCCCCCCCCCCC; InChIKey SLKDGVPOSSLUAI-PGUFJCEWSA-N

Synonyms: 1,2-dipalmitoyl-sn-glycero-3-phosphoethanolamine zwitterion; 2-ammonioethyl (2R)-2,3-bis(palmitoyloxy)propyl phosphate; 2-azaniumylethyl (2R)-2,3-bis(hexadecanoyloxy)propyl phosphate; phosphatidylethanolamine (dihexadecanoyl, n-C16:0)

MetaCyc CPD-12819; ChEBI 73005

Formed in:
- H2O [inside] + ATP [inside] + 1,2-dipalmitoyl-phosphatidyl-ethanolamine [inside] => ADP [inside] + Phosphate [inside] + H+ [inside] + 1,2-dipalmitoyl-phosphatidyl-ethanolamine [outside] (rxn18202, EC 3.6.3.1)
- CDPethanolamine + 1,2-dipalmitoylglycerol <=> CMP + H+ + 1,2-dipalmitoyl-phosphatidyl-ethanolamine (rxn36716, EC 2.7.8.1)
- H+ + 1,2-dipalmitoyl-phosphatidylserine => CO2 + 1,2-dipalmitoyl-phosphatidyl-ethanolamine (rxn36959, EC 4.1.1.65)
- Palmitoyl-CoA + 1-16:0-lysoPE <=> CoA + 1,2-dipalmitoyl-phosphatidyl-ethanolamine (rxn50455)
- 1-Palmitoylglycerophosphocholine + 1-16:0-lysoPE <=> Glycerophosphocholine + 1,2-dipalmitoyl-phosphatidyl-ethanolamine (rxn51273)
- 2 1-16:0-lysoPE <=> Glycerophosphoethanolamine + 1,2-dipalmitoyl-phosphatidyl-ethanolamine (rxn55530)
Consumed in:
- L-Serine + 1,2-dipalmitoyl-phosphatidyl-ethanolamine <=> Aminoethanol + 1,2-dipalmitoyl-phosphatidylserine (rxn37193, EC 2.7.8.29)
- H2O + 1,2-dipalmitoyl-phosphatidyl-ethanolamine => H+ + Palmitate + 1-16:0-lysoPE (rxn55195)